Pathway: dUMP biosynthesis
Organism: Rhizobium meliloti (strain 1021) (Ensifer meliloti) (Sinorhizobium meliloti)

Class: Pyrimidine metabolism

Sub-pathway: dUMP from dCTP (dUTP route)
Step 2 of 2: Deoxyuridine 5'-triphosphate nucleotidohydrolase, gene dut (R00345), UniProt Q92SM6, EC 3.6.1.23
  dUTP + H2O = dUMP + diphosphate + H(+) [RHEA:10248]
  Cofactors: Mg(2+)
  Evidence for the pathway: by sequence model
